RHEA:67548: [protein]-C-terminal L-amino acid-glycyl-phosphatidylethanolamide + H2O = [protein]-C-terminal L-amino acid-glycine + a 1,2-diacyl-sn-glycero-3-phosphoethanolamine

Left side:
- [protein]-C-terminal L-amino acid-glycyl-phosphatidylethanolamide: GENERIC:17323; reactive part C-terminal L-amino acid-(phosphatidylethanolamine)-amidated glycine residue (CHEBI:172941)
- H2O [water]: CHEBI:15377; formula H2O, charge 0; SMILES O
Right side:
- [protein]-C-terminal L-amino acid-glycine: GENERIC:17324; reactive part C-terminal L-amino acid-glycine residue (CHEBI:172940)
- a 1,2-diacyl-sn-glycero-3-phosphoethanolamine [1,2-diacyl-sn-glycero-3-phosphoethanolamine zwitterion]: CHEBI:64612; formula C7H12NO8PR2, charge 0; SMILES [1*]C(=O)OC[C@H](COP(=O)([O-])OCC[NH3+])OC([2*])=O
Reaction SMILES (left to right): *N[C@@H](*)C(=O)NCC(=O)NCCOP(=O)([O-])OC[C@@H](COC([1*])=O)OC([2*])=O.[H]O[H]>>*N[C@@H](*)C(=O)NCC(=O)[O-].[1*]C(=O)OC[C@H](COP(=O)([O-])OCC[NH3+])OC([2*])=O
Status: approved, chemically balanced.

Enzymes curated in Swiss-Prot (67 proteins, 51 organisms):
- Homo sapiens (Human): ATG4D, Cysteine protease ATG4D (Q86TL0; physiological direction left-to-right; experimental; PMID:29458288, PMID:33909989); ATG4A, Cysteine protease ATG4A (Q8WYN0; physiological direction left-to-right; experimental; PMID:29458288, PMID:33909989); ATG4C, Cysteine protease ATG4C (Q96DT6; physiological direction left-to-right; experimental; PMID:29458288, PMID:33909989); ATG4B, Cysteine protease ATG4B (Q9Y4P1; physiological direction left-to-right; experimental; PMID:15187094, PMID:19322194, PMID:29458288, PMID:32686895, PMID:33909989)
- Saccharomyces cerevisiae (strain ATCC 204508 / S288c) (Baker's yeast): ATG4, Cysteine protease ATG4 (P53867; physiological direction left-to-right; experimental; PMID:22240591, PMID:22652539)
- Arabidopsis thaliana (Mouse-ear cress): ATG4A, Cysteine protease ATG4a (Q8S929; physiological direction left-to-right; by similarity); ATG4B, Cysteine protease ATG4b (Q9M1Y0; physiological direction left-to-right; by similarity)
- Aspergillus clavatus (strain ATCC 1007 / CBS 513.65 / DSM 816 / NCTC 3887 / NRRL 1 / QM 1276 / 107): atg4, Probable cysteine protease atg4 (A1CJ08; physiological direction left-to-right; by similarity)
- Aspergillus nidulans (strain FGSC A4 / ATCC 38163 / CBS 112.46 / NRRL 194 / M139) (Emericella nidulans): atg4, Cysteine protease atg4 (Q5B7L0; physiological direction left-to-right; by similarity)
- Aspergillus niger (strain ATCC MYA-4892 / CBS 513.88 / FGSC A1513): atg4, Probable cysteine protease atg4 (A2QY50; physiological direction left-to-right; by similarity)
- Aspergillus oryzae (strain ATCC 42149 / RIB 40) (Yellow koji mold): atg4, Probable cysteine protease atg4 (Q2U5B0; physiological direction left-to-right; by similarity)
- Bos taurus (Bovine): ATG4B, Cysteine protease ATG4B (Q6PZ03; physiological direction left-to-right; by similarity); ATG4A, Cysteine protease ATG4A (Q6PZ05; physiological direction left-to-right; by similarity)
- Botrytis cinerea (strain B05.10) (Noble rot fungus) (Botryotinia fuckeliana): atg4, Probable cysteine protease atg4 (A6SDQ3; physiological direction left-to-right; by similarity)
- Caenorhabditis elegans: atg-4.1, Cysteine protease atg-4.1 (K8ESC5; physiological direction left-to-right; by similarity); atg-4.2, Cysteine protease atg-4.2 (Q9U1N6; physiological direction left-to-right; by similarity)
- Candida albicans (strain SC5314 / ATCC MYA-2876) (Yeast): ATG4, Cysteine protease ATG4 (Q59UG3; physiological direction left-to-right; by similarity)
- Candida glabrata (strain ATCC 2001 / BCRC 20586 / JCM 3761 / NBRC 0622 / NRRL Y-65 / CBS 138) (Yeast) (Nakaseomyces glabratus): ATG4, Probable cysteine protease ATG4 (Q6FP20; physiological direction left-to-right; by similarity)
- Canis lupus familiaris (Dog) (Canis familiaris): ATG4D, Cysteine protease ATG4D (E2RDP2; physiological direction left-to-right; by similarity)
- Chaetomium globosum (strain ATCC 6205 / CBS 148.51 / DSM 1962 / NBRC 6347 / NRRL 1970) (Soil fungus): ATG4, Probable cysteine protease ATG4 (Q2HH40; physiological direction left-to-right; by similarity)
- Coccidioides immitis (strain RS) (Valley fever fungus): ATG4, Probable cysteine protease ATG4 (Q1E5M9; physiological direction left-to-right; by similarity)
- Cryphonectria parasitica (Chestnut blight fungus) (Endothia parasitica): ATG4, Probable cysteine protease ATG4 (Q4U3V5; physiological direction left-to-right; by similarity)
- Cryptococcus deneoformans (strain B-3501A) (Cryptococcus neoformans var. neoformans serotype D): ATG4, Cysteine protease ATG4 (P0CQ11; physiological direction left-to-right; by similarity)
- Cryptococcus deneoformans (strain JEC21 / ATCC MYA-565) (Cryptococcus neoformans var. neoformans serotype D): ATG4, Cysteine protease ATG4 (P0CQ10; physiological direction left-to-right; by similarity)
- Danio rerio (Zebrafish) (Brachydanio rerio): atg4b, Cysteine protease ATG4B (Q6DG88; physiological direction left-to-right; by similarity); atg4da, Cysteine protease atg4da (R4GER2; physiological direction left-to-right; by similarity)
- Debaryomyces hansenii (strain ATCC 36239 / CBS 767 / BCRC 21394 / JCM 1990 / NBRC 0083 / IGC 2968) (Yeast) (Torulaspora hansenii): ATG4, Probable cysteine protease ATG4 (Q6BYP8; physiological direction left-to-right; by similarity)
- Dictyostelium discoideum (Social amoeba): atg4-1, Cysteine protease atg4 (Q557H7; physiological direction left-to-right; by similarity)
- Eremothecium gossypii (strain ATCC 10895 / CBS 109.51 / FGSC 9923 / NRRL Y-1056) (Yeast) (Ashbya gossypii): ATG4, Probable cysteine protease ATG4 (Q75E61; physiological direction left-to-right; by similarity)
- Gallus gallus (Chicken): ATG4A, Cysteine protease ATG4A (Q5ZIW7; physiological direction left-to-right; by similarity); ATG4B, Cysteine protease ATG4B (Q6PZ02; physiological direction left-to-right; by similarity)
- Gibberella zeae (strain ATCC MYA-4620 / CBS 123657 / FGSC 9075 / NRRL 31084 / PH-1) (Wheat head blight fungus) (Fusarium graminearum): ATG4, Cysteine protease ATG4 (A0A098DRK7; physiological direction left-to-right; by similarity)
- Kluyveromyces lactis (strain ATCC 8585 / CBS 2359 / DSM 70799 / NBRC 1267 / NRRL Y-1140 / WM37) (Yeast) (Candida sphaerica): ATG4, Probable cysteine protease ATG4 (Q6CQ60; physiological direction left-to-right; by similarity)
- Kluyveromyces marxianus (strain DMKU3-1042 / BCC 29191 / NBRC 104275) (Yeast) (Candida kefyr): ATG4, Cysteine protease ATG4 (W0TGM7; physiological direction left-to-right; by similarity)
- Komagataella pastoris (Yeast) (Pichia pastoris): ATG4, Probable cysteine protease ATG4 (Q8NJJ3; physiological direction left-to-right; by similarity)
- Lodderomyces elongisporus (strain ATCC 11503 / CBS 2605 / JCM 1781 / NBRC 1676 / NRRL YB-4239) (Yeast) (Saccharomyces elongisporus): ATG4, Probable cysteine protease ATG4 (A5DSB4; physiological direction left-to-right; by similarity)
- Medicago truncatula (Barrel medic) (Medicago tribuloides): ATG4, Cysteine protease ATG4 (A2Q1V6; physiological direction left-to-right; by similarity)
- Meyerozyma guilliermondii (strain ATCC 6260 / CBS 566 / DSM 6381 / JCM 1539 / NBRC 10279 / NRRL Y-324) (Yeast) (Candida guilliermondii): ATG4, Probable cysteine protease ATG4 (A5DEF7; physiological direction left-to-right; by similarity)
- Mus musculus (Mouse): Atg4c, Cysteine protease ATG4C (Q811C2; physiological direction left-to-right; by similarity); Atg4b, Cysteine protease ATG4B (Q8BGE6; physiological direction left-to-right; by similarity); Atg4d, Cysteine protease ATG4D (Q8BGV9; physiological direction left-to-right; by similarity); Atg4a, Cysteine protease ATG4A (Q8C9S8; physiological direction left-to-right; by similarity)
- Neurospora crassa (strain ATCC 24698 / 74-OR23-1A / CBS 708.71 / DSM 1257 / FGSC 987): cpr-1, Cysteine protease 1 (Q7S3X7; physiological direction left-to-right; by similarity)
- Oryza sativa subsp. indica (Rice): ATG4A, Cysteine protease ATG4A (A2XHJ5; physiological direction left-to-right; by similarity); ATG4B, Cysteine protease ATG4B (Q2XPP4; physiological direction left-to-right; by similarity)
- Oryza sativa subsp. japonica (Rice): ATG4A, Cysteine protease ATG4A (Q75KP8; physiological direction left-to-right; by similarity); ATG4B, Cysteine protease ATG4B (Q7XPW8; physiological direction left-to-right; by similarity)
- Parastagonospora nodorum (strain SN15 / ATCC MYA-4574 / FGSC 10173) (Glume blotch fungus) (Phaeosphaeria nodorum): ATG4, Probable cysteine protease ATG4 (Q0U199; physiological direction left-to-right; by similarity)
- Penicillium rubens (strain ATCC 28089 / DSM 1075 / NRRL 1951 / Wisconsin 54-1255) (Penicillium chrysogenum): atg4, Probable cysteine protease atg4 (A7KAL5; physiological direction left-to-right; by similarity)
- Pichia angusta (Yeast) (Hansenula polymorpha): ATG4, Probable cysteine protease ATG4 (A7KAI3; physiological direction left-to-right; by similarity)
- Podospora anserina (Pleurage anserina): ATG4, Probable cysteine protease ATG4 (Q86ZL5; physiological direction left-to-right; by similarity)
- Pongo abelii (Sumatran orangutan) (Pongo pygmaeus abelii): ATG4A, Cysteine protease ATG4A (Q5R699; physiological direction left-to-right; by similarity)
- Pyricularia oryzae (strain 70-15 / ATCC MYA-4617 / FGSC 8958) (Rice blast fungus) (Magnaporthe oryzae): ATG4, Cysteine protease ATG4 (Q523C3; physiological direction left-to-right; by similarity)
- Rattus norvegicus (Rat): Atg4b, Cysteine protease ATG4B (A0A0G2QC33; physiological direction left-to-right; by similarity)
- Saccharomyces cerevisiae (strain YJM789) (Baker's yeast): ATG4, Cysteine protease ATG4 (A6ZRL7; physiological direction left-to-right; by similarity)
- Scheffersomyces stipitis (strain ATCC 58785 / CBS 6054 / NBRC 10063 / NRRL Y-11545) (Yeast) (Pichia stipitis): ATG4, Probable cysteine protease ATG4 (A3LQU0; physiological direction left-to-right; by similarity)
- Schizosaccharomyces pombe (strain 972 / ATCC 24843) (Fission yeast): atg4, Probable cysteine protease atg4 (Q9P373; physiological direction left-to-right; by similarity)
- Sclerotinia sclerotiorum (strain ATCC 18683 / 1980 / Ss-1) (White mold) (Whetzelinia sclerotiorum): atg4, Probable cysteine protease atg4 (A7F045; physiological direction left-to-right; by similarity)
- Sus scrofa (Pig): ATG4D, Cysteine protease ATG4D (Q684M2; physiological direction left-to-right; by similarity)
- Toxoplasma gondii: ATG4, Probable cysteine protease atg4 (A0A7J6K805; physiological direction left-to-right; by similarity)
- Vanderwaltozyma polyspora (strain ATCC 22028 / DSM 70294 / BCRC 21397 / CBS 2163 / NBRC 10782 / NRRL Y-8283 / UCD 57-17) (Kluyveromyces polysporus): ATG4, Probable cysteine protease ATG4 (A7TQN1; physiological direction left-to-right; by similarity)
- Xenopus laevis (African clawed frog): atg4c, Cysteine protease ATG4C (Q5XH30; physiological direction left-to-right; by similarity); atg4b, Cysteine protease ATG4B (Q640G7; physiological direction left-to-right; by similarity); atg4d, Cysteine protease ATG4D (Q68FJ9; physiological direction left-to-right; by similarity); atg4a, Cysteine protease ATG4A (Q6GPU1; physiological direction left-to-right; by similarity)
- Xenopus tropicalis (Western clawed frog) (Silurana tropicalis): atg4c, Cysteine protease ATG4C (Q68EP9; physiological direction left-to-right; by similarity)
- Yarrowia lipolytica (strain CLIB 122 / E 150) (Yeast) (Candida lipolytica): ATG4, Probable cysteine protease ATG4 (Q6CH28; physiological direction left-to-right; by similarity)

Literature: PMID:33909989
